Reaction: 1-18:2(9Z,12Z)-2-lysophosphatidylethanolamine + (9Z)-hexadecenoyl-CoA = Phosphatidylethanolamine(18:2(9Z,12Z)/16:1(9Z)) + CoA
Not balanced or not checked.

The same reaction in each source database:
- BiGG: Coenzyme A + Phosphatidylethanolamine(18:2(9Z,12Z)/16:1(9Z)) = Hexadecenoyl-CoA (n-C16:1CoA) + 1-18:2(9Z,12Z)-2-lysophosphatidylethanolamine

Names: 2-lysophosphatidylethanolamine O-acyl transferase (18:2(9Z,12Z)/16:1(9Z))

Source identifiers: BiGG LPEAT_LNA_HDE_sn2_c
MetaNetX MNXR159387
